# Notum
Organism: Drosophila melanogaster
Protein name: Palmitoleoyl-protein carboxylesterase NOTUM

Receptors in cell-cell communication lists:
- dlp: listed by FlyPhoneDB2; other; high rank; annotation